ERBB4 (Homo sapiens): relations recorded in PhosphoSitePlus

ERBB4 has its phosphorylation controlled by MAPK3 [PMID 24719451, 27251275, 31053301].